Equation: dimethylamine + oxidized [electron-transfer flavoprotein] + H2O + H(+) = methylamine + reduced [electron-transfer flavoprotein] + formaldehyde
Left side:
- dimethylamine [dimethylaminium]: CHEBI:58040; formula C2H8N, charge 1; SMILES C[NH2+]C
- oxidized [electron-transfer flavoprotein]: GENERIC:10685; reactive part FAD (CHEBI:57692)
- H2O [water]: CHEBI:15377; formula H2O, charge 0; SMILES O
- H(+) [hydron]: CHEBI:15378; formula H, charge 1; SMILES [H+]
Right side:
- methylamine [methylammonium]: CHEBI:59338; formula CH6N, charge 1; SMILES C[NH3+]
- reduced [electron-transfer flavoprotein]: GENERIC:10686; reactive part FADH2 (CHEBI:58307)
- formaldehyde: CHEBI:16842; formula CH2O, charge 0; SMILES C=O
Reaction SMILES (left to right): C[NH2+]C.CC1=CC2=C(C=C1C)N(C[C@H](O)[C@H](O)[C@H](O)COP(=O)([O-])OP(=O)([O-])OC[C@H]1O[C@@H](N3C=NC4=C3N=CN=C4N)[C@H](O)[C@@H]1O)C1=NC(=O)[N-]C(=O)C1=N2.[H]O[H].[H+]>>C[NH3+].CC1=CC2=C(C=C1C)N(C[C@H](O)[C@H](O)[C@H](O)COP(=O)([O-])OP(=O)([O-])OC[C@H]1O[C@@H](N3C=NC4=C3N=CN=C4N)[C@H](O)[C@@H]1O)C1=C(N2)C(=O)NC(=O)N1.[H]C([H])=O
Status: approved, chemically balanced.

Enzymes curated in Swiss-Prot (1 proteins, 1 organisms):
- Hyphomicrobium sp. (strain x): dmd (Q48303)

Literature: PMID:7556160

Enzyme classification: EC 1.5.8.1, dimethylamine dehydrogenase
Gene Ontology function: GO:0047133 dimethylamine dehydrogenase activity
Cross-references: MetaCyc 1.5.8.1-RXN; KEGG R01588
Rhea entry RHEA:10204.
